A lipid-related gene of Mus musculus (LIPID MAPS Proteome Database).

EC Number: 3.1.3.-
Function: Plays a role as negative regulator of myoblast differentiation, in part through effects on MTOR signaling. Has no detectable enzymatic activity. Knockdown in myoblasts strongly promotes differentiation, whereas overexpression represses myogenesis. {ECO:0000269 PubMed:19704009}.
Induction: Up-regulated during myoblast differentiation. {ECO:0000269 PubMed:17062158, ECO:0000269 PubMed:19704009}.
Similarity: Belongs to the PA-phosphatase related phosphoesterase family. {ECO:0000305}.
Subcellular Location: Nucleus envelope. Endoplasmic reticulum membrane. Membrane; Multi-pass membrane protein. Note=Both the N- and C-terminal are exposed to the cytoplasm/nucleoplasm.
Subunit: Homo- and heterooligomer. Interacts with MTOR; controls MTOR-dependent IGF2 expression during myoblast differentiation. {ECO:0000269 PubMed:19704009}.
Tissue Specificity: Highly expressed in heart and muscle. {ECO:0000269 PubMed:17062158, ECO:0000269 PubMed:19704009}.
GO function: hydrolase activity (IEA)
GO process: negative regulation of myotube differentiation (IMP)
GO component: endoplasmic reticulum (IEA); integral component of membrane (IEA); nuclear envelope (IDA)
Domains: Phosphatidic acid phosphatase type 2/haloperoxidase

This is Ppapdc3, phosphatidic acid phosphatase type 2 domain containing 3 (Mus musculus).